An enzyme

Reaction
- [protein]-Npi-phospho-L-histidine + D-galactose[side 1] = [protein]-L-histidine + D-galactose 6-phosphate[side 2]

Reactions in KEGG
- Protein N(pi)-phospho-L-histidine + D-Galactose <=> Protein histidine + D-Galactose 6-phosphate (R11171)

Substrates
- [protein]-Npi-phospho-L-histidine; D-galactose[side 1]

Products
- [protein]-L-histidine; D-galactose 6-phosphate[side 2]

The enzyme described above: protein-Npi-phosphohistidine---D-galactose phosphotransferase
EC 2.7.1.204
Class: Transferases > Transferring phosphorus-containing groups > Phosphotransferases with an alcohol group as acceptor
Systematic name: protein-Npi-phospho-L-histidine:D-galactose Npi-phosphotransferase
Also called: D-galactose PTS permease; EIIGal; Enzyme IIGal

Comment
- This enzyme is a component (known as enzyme II) of a phosphoenolpyruvate (PEP)-dependent, sugar transporting phosphotransferase system (PTS). The system, which is found only in prokaryotes, simultaneously transports its substrate from the periplasm or extracellular space into the cytoplasm and phosphorylates it. The phosphate donor, which is shared among the different systems, is a phospho-carrier protein of low molecular mass that has been phosphorylated by EC 2.7.3.9 (phosphoenolpyruvate---protein phosphotransferase). Enzyme II, on the other hand, is specific for a particular substrate, although in some cases alternative substrates can be transported with lower efficiency. The reaction involves a successive transfer of the phosphate group to several amino acids within the enzyme before the final transfer to the substrate.

Orthologs
- galactose PTS system EIIA component (gatA, K20112)
- galactose PTS system EIIB component (gatB, K20113)

History
- EC 2.7.1.204 created 1972 as EC 2.7.1.69, part transferred 2016 to EC 2.7.1.204

References
- Zeng L et al. Two gene clusters coordinate galactose and lactose metabolism in Streptococcus gordonii. Appl Environ Microbiol 78:5597-605 (2012) PMID:22660715
- Zeng L et al. A galactose-specific sugar: phosphotransferase permease is prevalent in the non-core genome of Streptococcus mutans. Mol Oral Microbiol 28:292-301 (2013) PMID:23421335
